Glucose-Regulated Protein 94 Mediates the Proliferation and Metastasis through the Regulation of ETV1 and MAPK Pathway in Colorectal Cancer
Glucose-Regulated Protein 94 Mediates the Proliferation and Metastasis through the Regulation of ETV1 and MAPK Pathway in Colorectal Cancer. Uyanga Batzorig, et al. Int J Med Sci. 2021;18(11):2251-2261. PMC8100635, F7

Schematic diagram illustrating the molecular mechanism of GRP94 involved in colorectal cancer progression. GRP94 mediates progression of CRC by increasing ETV1 expressions through ERK and p38 and then inducing proliferation and metastasis by enhancing COX2 and EMT.
